Pathway figure: Furin trafficking in the endosomal system
Paper: Regulation of Endosome Sorting by a Specific PP2A Isoform . Sean S. Molloy, et al. J Cell Biol. 1998 Sep 21;142(6):1399-1411. PMC1424221, F9

Caption: Model of furin trafficking in the endosomal system. Furin molecules are internalized via dynamin-sensitive, clathrin-dependent endocytosis. Within early endosomes shared by TfR, furin phosphorylated by CKII is directed toward a cell surface recycling pathway by virtue of its selective interaction with PACS-1, which links phosphorylated furin to components of the clathrin sorting machinery (). This endosome to plasma membrane recycling pathway mirrors the local cycling loop which localizes furin to the TGN (). Furin molecules dephosphorylated by PP2A isoforms containing B regulatory subunits are sorted from the plasma membrane/early endosome cycling loop to a TGN retrieval pathway. Black shading of either the tyrosine or AC motifs denotes their “active” state whereas gray shading reflects a “silencing” of these signals.
